Pathway figure: Nutritional Route Affects ERK Phosphorylation and Cytokine Production in Hepatic Mononuclear Cells
Paper: Nutritional Route Affects ERK Phosphorylation and Cytokine Production in Hepatic Mononuclear Cells. Tomoyuki Moriya, et al. Ann Surg. 2007 Apr;245(4):642-650. PMC1877048, F1
Possible Homo sapiens genes, matched automatically to the figure's text: CD14, TLR4, ELK1, SRF

Caption: FIGURE 1. A pathway of lipopolysaccharide (LPS) signaling in Kupffer cells.
